SynGO synapse annotation of Fzd5
Organism: Rattus norvegicus
Type: Gene Ontology causal activity model
Rationale: Fig. 3: "Fz5 stimulates the formation of presynaptic sites" - "Axonal Fz5 expression induces a 78% and a 36% increase in the number of synapsin I and bassoon puncta, respectively (Fig. 3C,D). Thus, expression of Fz5 in axons induces presynaptic differentiation in a similar manner to the synaptogenic factor Wnt7a." Fig.4: "Fz5 promotes synapse formation by binding to Wnt7a" - "Therefore, Fz5CRD completely blocks the synaptogenic activity of Wnt7a, suggesting that Fz5 mediates Wnt7a function at synapses." - "In hippocampal neurons, the Fz5 shRNA mixture significantly decreased the level of endogenous Fz5, whereas nc-shRNA had no effect (Fig. 5C)." Fig.5: "Fz5 knockdown abolishes Wnt7a-induced synapse formation". Experimental description: - "Primary hippocampal cultures were prepared from embryonic day 18 (E18) Sprague-Dawley rat embryos ..."

Annotated activities:
1. activity of Fzd5 [RNAi, cell-based assay, confocal microscopy, over expression analysis, pharmacological assay: PMID 20530549]
   part of: presynapse assembly (occurs in glutamatergic synapse (part of hippocampal formation)) [PMID 20530549]

Gene products: Fzd5